Relations of Homo sapiens INSIG1 in PhosphoSitePlus, through Pathway Commons

INSIG1 has its phosphorylation controlled by PCK1 [PMID 32322062, 33842305]; PRKAA1 [PMID 30733434].